Pathway figure: Scheme of targeting CoV and IFV infection by host-based repurposed drugs
Paper: Repurposing host-based therapeutics to control coronavirus and influenza virus. Cui-Cui Li, et al. Drug Discov Today. 2019 Mar;24(3):726-736. PMC7108273, F1

Caption: Scheme of targeting CoV and IFV infection by host-based repurposed drugs. CoV entry into cells relies on either a nonendosomal pathway or the endosomal pathway involving the host protease TMPRSS2 or the host adapter protein clathrin, respectively. IFV entry utilizes the endosomal pathway or the macropinocytic pathway. These pathways render the release of vRNA into the cytoplasm, followed by importing vRNA into the nucleus for viral replication. The host protein kinases Raf, Mek, Erk and CDKs have important roles in regulation of transcription and translation at various stages of viral replication. CoV and IFV utilize the host eIF-involved cap-dependent translational machinery to produce viral proteins. Activation of the host protein kinases PKR, PERK, HRI and GCN2 can phosphorylate the eIF2α to attenuate translation. Assembly of viral particles requires the host TMPRSS2 for cleavage of CoV spike and IFV HA in the Golgi apparatus to produce viral progeny to be released by budding. In addition, the NF-κB pathway is activated through inactivation of IκBa to induce proinflammatory cytokines, such as IFNs, for innate immune response to viral infection. These host-based pathways are targetable by repurposed agents to control viral infection. Representative repurposed drugs have a pink background. Green thick arrows indicate induction. Green thick stop signs indicate inhibition. Scissor signs indicate proteolytic cleavage.
